2-oxopent-5-chloro-3-enoate (cpd22877) in ModelSEED biochemistry

formula C6H3ClO5, charge -2, mass 194.0; SMILES O=C([O-])C(=O)/C=C\C(Cl)C(=O)[O-]; InChIKey QHFMOLUZUANZPU-UPHRSURJSA-L

Synonyms: (3Z)-2-chloro-5-oxohex-3-enedioate

MetaCyc CPD-11019

Formed in:
- 2-hydroxy-5-chloromuconate <=> 2-oxopent-5-chloro-3-enoate (rxn20887)
Consumed in:
- H+ + 2-oxopent-5-chloro-3-enoate => CO2 + 2-oxo-5-chloro-4-pentenoate (rxn20888)